# Neurophysin 1
Type: protein
Organism: Homo sapiens
Identifier: P01178-PRO_0000020496
Protein name: Oxytocin-neurophysin 1 proprotein

Curated causal relations that act on it:
PCSK2 (Neuroendocrine convertase 2) up-regulates the quantity of Neurophysin 1 by cleavage.
  Evidence (PMID 11690596; Homo sapiens, hypophysis): Oxytocin-extended form is further cleaved by enzymatic activity to yield the nine-amino-acid active peptide, OT. The proteolysis may involve several pro-hormone convertases, convertase 2 (PC2) (20p11-1-11.2) and convertase 5 (PC5) (9q21.3) (Gabreels et al 1998). Both enzymes are found in OT neurosecretory vesicles and are a part of a family of subtilisen/kexinlike convertases (Seidah et al 1994). It is a product of the OT gene located at human gene locus 20p13 (Rao et al 1992). The processing cascade results in the production of neurophysin I and OT extended form (OT-X), which is OT with a C-terminal, three-amino-acid extension.

PCSK5 (Proprotein convertase subtilisin/kexin type 5) up-regulates the quantity of Neurophysin 1 by cleavage.
  Evidence (PMID 11690596; Homo sapiens, hypophysis): Oxytocin-extended form is further cleaved by enzymatic activity to yield the nine-amino-acid active peptide, OT. The proteolysis may involve several pro-hormone convertases, convertase 2 (PC2) (20p11-1-11.2) and convertase 5 (PC5) (9q21.3) (Gabreels et al 1998). Both enzymes are found in OT neurosecretory vesicles and are a part of a family of subtilisen/kexinlike convertases (Seidah et al 1994). It is a product of the OT gene located at human gene locus 20p13 (Rao et al 1992). The processing cascade results in the production of neurophysin I and OT extended form (OT-X), which is OT with a C-terminal, three-amino-acid extension.